EC 1.1.1.212: 3-oxoacyl-[acyl-carrier-protein] reductase (NADH) (BRENDA)
Synonyms: 3-oxoacyl-[acyl carrier protein] (reduced nicotinamide adenine dinucleotide) reductase
BRENDA pathways: tryptophan metabolism

Caughey, I.; Kekwick, R.G.O. The characteristics of some components of the fatty acid synthetase system in the plastids from the mesocarp of avocado (Persea americana) fruit (1982), Eur. J. Biochem., 123, 553-561.
Organisms: Persea americana
Protein: avocado
Natural substrates and products: acetoacetyl-[acyl-carrier protein] + NADH -> 3-hydroxybutanoyl-[acyl-carrier protein] + NAD+ (component of fatty acid synthetase system)
Substrates and products: acetoacetyl-CoA + NADH -> 3-hydroxybutanoyl-CoA + NAD+; acetoacetyl-N-acetylcysteamine + NADH -> 3-hydroxybutanoyl-N-acetylcysteamine + NAD+ (very poor substrate); acetoacetyl-[acyl-carrier protein] + NADH -> 3-hydroxybutanoyl-[acyl-carrier protein] + NAD+
Cofactors: NADH
KM: 0.00273 mM for NADH; 0.00965 mM for acetoacetyl-[acyl-carrier protein]; 0.155 mM for acetoacetyl-CoA; 6.2 mM for acetoacetyl N-acetyl-cysteamide
Specific activity: 0.0098 µmol/min/mg (12000 x g precipitate of homogenate)
Source tissue: fruit
Molecular weight: 168000 Da (sucrose density gradient centrifugation)
pH optimum: 7
pH range: 6-8
Storage: -20°C, 50 mM phosphate buffer, pH 7.0, 10% glycerol, stable for two weeks